RHEA:61932: (S)-miconazole(in) + ATP + H2O = (S)-miconazole(out) + ADP + phosphate + H(+)

Left side:
- (S)-miconazole (inside): CHEBI:82897; formula C18H14Cl4N2O, charge 0; SMILES Clc1ccc(CO[C@H](Cn2ccnc2)c2ccc(Cl)cc2Cl)c(Cl)c1
- ATP [ATP(4−)]: CHEBI:30616; formula C10H12N5O13P3, charge -4; SMILES Nc1ncnc2c1ncn2[C@@H]1O[C@H](COP(=O)([O-])OP(=O)([O-])OP(=O)([O-])[O-])[C@@H](O)[C@H]1O
- H2O [water]: CHEBI:15377; formula H2O, charge 0; SMILES O
Right side:
- (S)-miconazole (outside): CHEBI:82897; formula C18H14Cl4N2O, charge 0; SMILES Clc1ccc(CO[C@H](Cn2ccnc2)c2ccc(Cl)cc2Cl)c(Cl)c1
- ADP [ADP(3−)]: CHEBI:456216; formula C10H12N5O10P2, charge -3; SMILES Nc1ncnc2c1ncn2[C@@H]1O[C@H](COP(=O)([O-])OP(=O)([O-])[O-])[C@@H](O)[C@H]1O
- phosphate [hydrogenphosphate]: CHEBI:43474; formula HO4P, charge -2; SMILES O=P([O-])([O-])O
- H(+) [hydron]: CHEBI:15378; formula H, charge 1; SMILES [H+]
Reaction SMILES (left to right): ClC1=CC=C(CO[C@H](CN2C=CN=C2)C2=C(Cl)C=C(Cl)C=C2)C(Cl)=C1.NC1=NC=NC2=C1N=CN2[C@@H]1O[C@H](COP(=O)([O-])OP(=O)([O-])OP(=O)([O-])[O-])[C@@H](O)[C@H]1O.[H]O[H]>>ClC1=CC=C(CO[C@H](CN2C=CN=C2)C2=C(Cl)C=C(Cl)C=C2)C(Cl)=C1.NC1=NC=NC2=C1N=CN2[C@@H]1O[C@H](COP(=O)([O-])OP(=O)([O-])[O-])[C@@H](O)[C@H]1O.O=P([O-])([O-])O.[H+]
Status: approved, transport across a membrane, chemically balanced.

Enzymes curated in Swiss-Prot (5 proteins, 4 organisms):
- Trichophyton rubrum (strain ATCC MYA-4607 / CBS 118892) (Athlete's foot fungus): MDR3, ABC multidrug transporter MDR3 (F2SG60; physiological direction left-to-right; experimental; PMID:31501141); MDR1, ABC multidrug transporter MDR1 (F2SHL1; physiological direction left-to-right; experimental; PMID:31501141)
- Trichophyton equinum (strain ATCC MYA-4606 / CBS 127.97) (Horse ringworm fungus): MDR1, ABC multidrug transporter MDR1 (F2PLH2; physiological direction left-to-right; by similarity)
- Trichophyton interdigitale (strain MR816): MDR1, ABC multidrug transporter MDR1 (A0A059J0G5; physiological direction left-to-right; by similarity)
- Trichophyton tonsurans (strain CBS 112818) (Scalp ringworm fungus): MDR1, ABC multidrug transporter MDR1 (F2RSQ6; physiological direction left-to-right; by similarity)

Literature: PMID:31501141
